NEUROG2
Type: protein
Organism: Homo sapiens
Identifier: Q9H2A3
Protein name: Neurogenin-2

Curated causal relations that act on it:
1. HES1 (Transcription factor HES-1) represses the expression of NEUROG2 by transcriptional regulation (indirect).
  Evidence (PMID 30030829; Mus musculus, neuron): The basic-helixloop-helix factors HES1 and HES5 repress the expression of the proneural genes (Ascl1, Atoh1, Neurog1 and Neurog2) and thereby inhibit NSCs differentiation and neuron production
2. HES5 (Transcription factor HES-5) represses the expression of NEUROG2 by transcriptional regulation (indirect).
  Evidence (PMID 30030829; Mus musculus, neuron): The basic-helixloop-helix factors HES1 and HES5 repress the expression of the proneural genes (Ascl1, Atoh1, Neurog1 and Neurog2) and thereby inhibit NSCs differentiation and neuron production
3. NEUROG3 (Neurogenin-3) represses the expression of NEUROG2 by transcriptional regulation (indirect).
  Evidence (PMID 19028584; Homo sapiens): Ngn3 overexpression altered the expression of a number of regulatory genes, including ash1, ath3, ath5, chx10, neuroD, ngn1, ngn2, and NSCL1. Early gene ngn1 was induced, but ash1, ngn2, ath3, and chx10, whose expressions persist through later phases of neurogenesis, were down-regulated.